A KEGG ortholog group

Functional classification:
* KEGG Orthology (KO) > Not Included in Pathway or Brite > Unclassified: metabolism > Enzymes with EC numbers
* Enzymes > 3. Hydrolases > 3.6  Acting on acid anhydrides > 3.6.1  In phosphorus-containing anhydrides > 3.6.1.-

The ortholog described above: ectonucleoside triphosphate diphosphohydrolase 7
KEGG ortholog K14643
Symbol: ENTPD7
EC: 3.6.1.-

Genes in model organisms:
* Homo sapiens (human): ENTPD7
* Mus musculus (house mouse): Entpd7
* Rattus norvegicus (rat): Entpd7

References:
* Shi JD et al. Molecular cloning and characterization of a novel mammalian endo-apyrase (LALP1). J Biol Chem 276:17474-8 (2001) doi:10.1074/jbc.M011569200
* Kusu T et al. Ecto-nucleoside triphosphate diphosphohydrolase 7 controls Th17 cell responses through regulation of luminal ATP in the small intestine. J Immunol 190:774-83 (2013) doi:10.4049/jimmunol.1103067
